MNXR182994: reaction in the MetaNetX namespace

Reaction: CMP + G00251 = CMP-N-acetyl-beta-neuraminate + G00837
Not balanced or not checked.

The same reaction in each source database:
- ModelSEED rxn39519: CMP-N-acetylneuraminate + PA4 = CMP + PA6
